Relations of Homo sapiens SCCPDH in Comparative Toxicogenomics Database, through Pathway Commons
Gene-to-gene relations here were derived automatically, often by joining two papers through a shared chemical. They need not mean that one gene acts on the other.

SCCPDH has its expression controlled by FGF2 [PMID 37664457]; NOG [PMID 27188386].
SCCPDH is affected by 2,4,6-tribromophenol [PMID 31675489]; 2,4-dibromophenyl 2,4,6-tribromophenyl ether [PMID 31675489]; 3,3',5,5'-tetrabromobisphenol A [PMID 31675489]; 5-fluorouracil [PMID 16101138]; Bisphenol B [PMID 34186270]; CH-223191 [PMID 29704546]; Enterolactone [PMID 19167446]; Lactic Acid [PMID 30851411]; N-methyl-4-phenylpyridinium [PMID 24806433]; Resveratrol [PMID 23557933]; aflatoxin B1 [PMID 20106945, 27153756]; all-trans-retinoic acid [PMID 15498508, 33167477]; benzatropine [PMID 34122009]; benzo[a]pyrene [PMID 27901495]; bisphenol A [PMID 31601247, 31675489]; cadmium atom [PMID 35301059]; caffeine [PMID 35688186]; cisplatin [PMID 27594783]; copper(II) sulfate [PMID 19549813]; coumestrol [PMID 19167446]; cyclosporin A [PMID 20106945]; dicrotophos [PMID 28302478]; dorsomorphin [PMID 27188386]; doxorubicin [PMID 29803840]; fulvestrant [PMID 31601247].
SCCPDH is affected by hydroquinone O-beta-D-glucopyranoside [PMID 17103032]; ivermectin [PMID 32959892]; methylarsonous acid [PMID 24625837]; panobinostat [PMID 26272509, 27188386]; rotenone [PMID 33512557]; sodium arsenite [PMID 34032870]; tamibarotene [PMID 15498508]; trichostatin A [PMID 24935251, 26272509, 27188386]; valproic acid [PMID 23179753, 24383497, 24935251, 25979313, 26272509, 27188386 and 1 more].